MNXR121431: reaction in the MetaNetX namespace

Reaction: Crinine + an oxidized flavin + 2 H2O = (4aR,10bS)-Normaritidine + a reduced flavin + O2
Not balanced or not checked.
Compounds:
- Crinine (MNXM11202; chebi:31437), C16H17NO3, charge 0, SMILES O[C@H]1C=C[C@@]23CCN(CC4=CC5=C(C=C42)OCO5)[C@@H]3C1
- an oxidized flavin (MNXM729100; chebi:60531), C12H8N4O2*, charge -1, SMILES [*]N1C2=CC(C)=C(C)C=C2N=C2C(=O)[N-]C(=O)N=C21
- H2O (WATER; mnx:WATER), H2O, charge 0, SMILES [H]O[H]
- (4aR,10bS)-Normaritidine (MNXM163935; keggC:C21635), C16H19NO3, charge 0, SMILES COC1=CC2=C(C=C1O)CN1CC[C@]23C=C[C@H](O)C[C@@H]13
- a reduced flavin (MNXM728238; chebi:62787), C12H11N4O2*, charge 0, SMILES [*]N1C2=CC(C)=C(C)C=C2NC2=C1NC(=O)NC2=O
- O2 (MNXM735438; chebi:15379), O2, charge 0, SMILES O=O
EC numbers: 1.14.19

The same reaction in each source database:
- MetaCyc RXN-18134: (10bS, 4aR)-normaritidine + dioxygen + a reduced [NADPH-hemoprotein reductase] => crinine + 2 H2O + an oxidized [NADPH-hemoprotein reductase]
